EC 3.1.8.1: aryldialkylphosphatase (BRENDA) (part 4 of 28)
Reaction: An aryl dialkyl phosphate + H2O = dialkyl phosphate + an aryl alcohol

Substrates and products (continued):
- residues Phe222 and His115 are important in organophosphorus substrate specificity and catalysis; Homo sapiens [Yeung 2007]
- substrate binding modes and structure, overview; Agrobacterium tumefaciens [Jackson 2008]
- substrate docking analysis. The C258 residue in the active site is involved in an interaction with the oxygen atom from the amide in the lactone analogue; Saccharolobus solfataricus [Del Giudice 2016]
- substrate specificities of wild-type enzyme and genetic variants, overview; Escherichia coli K-12, Escherichia coli K-12 XL1-Blue [Cho 2006]
- substrate specificity of wild-type and genetic variants, overview; Escherichia coli K-12, Escherichia coli K-12 XL1-Blue [Cho 2004]
- substrate specificity with organophosphorous compounds, overview; Saccharolobus solfataricus, Saccharolobus solfataricus MT-4 / DSM 5833 [Merone 2005]
- substrate specificity, overview; Purpureocillium lilacinum, Purpureocillium lilacinum BP303 [Liu 2004]
- th enzyme is also active with the chromogenic lactone thiobutyl-gamma-butyric lactone (TBBL), cf. EC 3.1.1.81. It has both lactonase activity and paraoxonase activity. Empirical valence bond simulations of PON1-catalyzed hydrolyses of paraoxon and TBBL, overview; Oryctolagus cuniculus [Blaha-Nelson 2017]
- the enzyme also exhibits activity of EC 3.1.8.2, diisopropyl-fluorophosphatase. Enzyme-substrate docking study, overview; Brevundimonas diminuta [Goldsmith 2016]
- the enzyme associates to HDL in the blood stream; Homo sapiens [Harel 2004]
- the enzyme does not hydrolyse 4-nitrophenyl phenyl ethylphosphonate and 1-methylpropyl 4-nitrophenyl ethylphosphonate; Homo sapiens, Escherichia coli [Hsu 2008]
- the enzyme is also active with substrates of EC 3.1.1.81, quorum-quenching N-acyl-homoserine lactonase, and EC 3.1.8.2, diisopropyl-fluorophosphatase, hydrolyzing diisopropyl-fluorophosphates and phosphorus-halide and phosphorus-cyanide bonds in organophosphorus compounds. Measurement of N-oxodecanoyl-DL-homoserine lactone (3O-C10AHL)-hydrolyzing activity (EC 3.1.1.81) of recombinant h-PON1 enzymes is determined by using a recombinant quorum-sensing reporter Escherichia coli strain; Homo sapiens [Tripathy 2017]
- the enzyme possesses phosphotriesterase and a very high lactonase activity, structure-function relationship, overview; Saccharolobus solfataricus [Elias 2008]
- the enzyme shows lactonase activity with N-(3-oxodecanoyl)-L-homoserine lactone, undecanoic-gamma-lactone, and undecanoic-delta-lactone, cf. EC 3.1.1.81; Saccharolobus solfataricus [Jacquet 2017]
- the mammalian serum paraoxonase 1 (PON1) is a calcium-dependent serum esterase which catalyzes the hydrolysis of a broad range of organic esters and organophosphorous (OP) compounds. PON1 is a lactonase with native substrates gamma- and delta-lactones which have long alkyl side chains, and PON1 possesses promiscuous OP hydrolase activity, particularly on paraoxon, which is attributed to its considerable plasticity of catalytic structure; Oryctolagus cuniculus [Zhang 2018a]
- the recombinant His6-tagged organophosphorus hydrolase (His6-OPH) shows catalytic activity in hydrolytic reactions with methylphosphonic acid (MPA) monoesters and diesters being decomposition products of R-VX nerve agent derivative (O-ethyl-S-(2-diisopropylaminoethyl)methylphosphonothiolate, i.e. VX), analysis of the mechanism of C-P bond cleavage in methylphosphonic acid by His6-OPH, overview. The recombinant enzyme His6-OPH is capable of degrading the key organophosphorus components of reaction masses (RMs) that are produced by chemical detoxification of R-VX, the RMs are multisubstrate mixtures for this enzyme, R-VX decomposition scheme. GC-MS analysis of phosphonates and methane; Homo sapiens [Lyagin 2016]
- the stereochemical preference of the wild-type enzyme with chemical warfare agents is for the RP enantiomers; Homo sapiens [Tsai 2010]
- wild-type PTE exhibits little stereoselectivity against the relatively small phosphonate center of O-ethyl-S-(2-diisopropylaminoethyl)methylphosphonothiolate, i.e. VX, but the elevated pKa of the thiol-leaving group provides a significant challenge for enzyme-catalyzed hydrolysis. Wild-type PTE has enzymatic activity for the hydrolysis of racemic VR similar to VX, but the larger isobutyl group attached to the phosphorus center results in a 25fold preference for the RP-enantiomer. Computational docking study of wild-type and mutant enzymes with the substrates; Brevundimonas diminuta [Bigley 2015]
- (+)-cyclosarin + H2O -> methyl-phosphonic acid monofluoride + cyclohexanol (wild type enzyme and mutant enzyme W263F hydrolyze the (+)-enantiomer approximately 3 and 4.5 times faster than the (-)-enantiomer); Saccharolobus solfataricus, Saccharolobus solfataricus P2 [Merone 2010]
- (1E)-but-1-en-1-yl dibutyl phosphate + H2O -> dibutyl phosphate + ?; Sphingobium sp. TCM1 [Bigley 2019]
- (RS)-propan-2-yl methylphosphonofluoridate + H2O -> isopropyl phosphate methylphosphonate + fluoride (i.e. sarin); Brevundimonas diminuta [Goldsmith 2016]
- (S)-[2-(diethylamino)ethyl] O,O-diethyl phosphorothioate + H2O -> diethyl phosphate + 2-(diethylamino)ethane-1-thiol; Brevundimonas diminuta [Bigley 2015]
- (S)-[2-(diethylamino)ethyl] O,O-dimethyl phosphorothioate + H2O -> dimethyl phosphate + 2-(diethylamino)ethane-1-thiol; Brevundimonas diminuta [Bigley 2015]
- (S)-[2-(diethylamino)ethyl] O-(2-methylpropyl) methylphosphonothioate + H2O -> 2-methylpropyl methylphosphonate + 2-(diethylamino)ethane-1-thiol; Brevundimonas diminuta [Bigley 2015]
- (S)-[2-[di(propan-2-yl)amino]ethyl] O,O-diethyl phosphorothioate + H2O -> diethyl phosphate + 2-[di(propan-2-yl)amino]ethane-1-thiol; Brevundimonas diminuta [Bigley 2015]
- (S)-[2-[di(propan-2-yl)amino]ethyl] O,O-dimethyl phosphorothioate + H2O -> dimethyl phosphate + 2-[di(propan-2-yl)amino]ethane-1-thiol; Brevundimonas diminuta [Bigley 2015]
- (S)-[2-[di(propan-2-yl)amino]ethyl] O-ethyl methylphosphonothioate + H2O -> ethyl methylphosphonate + [di(propan-2-yl)amino]ethane-1-thiol; Brevundimonas diminuta [Bigley 2015]
- 1,2,2-trimethylpropyl methylphosphonofluoridate + H2O -> 3,3-dimethylbutan-2-yl methylphosphonate + HF; Brevundimonas diminuta [Dumas 1990]
- 1-methylethyl 2-oxo-4-(trifluoromethyl)-2H-chromen-7-yl methylphosphonate + H2O -> ?; Homo sapiens [Blum 2008]
- 1-methylethyl 4-methyl-2-oxo-2H-chromen-7-yl methylphosphonate + H2O -> ?; Homo sapiens [Blum 2008]
- 1-methylethyl 4-nitrophenyl (1-methylpropyl)phosphonate + H2O -> 4-nitrophenol + 1-methylethyl hydrogen (1-methylpropyl)phosphonate (6.8% relative specific activity compared to methyl 1-methylethyl 4-nitrophenyl phosphate); Escherichia coli [Hsu 2008]
- 1-methylethyl 4-nitrophenyl (1-methylpropyl)phosphonate + H2O -> 4-nitrophenol + 1-methylethyl hydrogen (1-methylpropyl)phosphonate (low activity); Homo sapiens [Hsu 2008]
- 1-methylethyl 4-nitrophenyl methylphosphonate + H2O -> 4-nitrophenol + 1-methylethyl hydrogen methylphosphonate; Homo sapiens [Hsu 2008]
- 1-methylethyl 4-nitrophenyl methylphosphonate + H2O -> 4-nitrophenol + 1-methylethyl hydrogen methylphosphonate (33.1% relative specific activity compared to methyl 1-methylethyl 4-nitrophenyl phosphate); Escherichia coli [Hsu 2008]
- 1-methylpropyl 4-nitrophenyl methylphosphonate + H2O -> 4-nitrophenol + 1-methylpropyl hydrogen methylphosphonate (29.5% relative specific activity compared to methyl 1-methylethyl 4-nitrophenyl phosphate); Escherichia coli [Hsu 2008]
- 1-methylpropyl 4-nitrophenyl methylphosphonate + H2O -> 4-nitrophenol + 1-methylpropyl hydrogen methylphosphonate (best substrate); Homo sapiens [Hsu 2008]
- 1-palmitoyl-2-(5-oxo)valeroyl-sn-glycero-3-phosphocholine + H2O -> lysophosphatidylcholine + ?; Homo sapiens [Ahmed 2002]
- 1-palmitoyl-2-(9-oxo)nonanoyl-sn-glycero-3-phosphocholine + H2O -> ?; Homo sapiens [Ahmed 2002]
- 2,4-dinitrophenyl diethyl phosphate + H2O -> 2,4-dinitrophenol + diethyl phosphate; Homo sapiens [Khersonsky 2005]
- 2,6-difluorophenyl diethyl phosphate + H2O -> 2,6-difluorophenol + diethyl phosphate; Homo sapiens [Khersonsky 2005]
- 2-fluoro-4-nitrophenyl diethyl phosphate + H2O -> 2-fluoro-4-nitrophenol + diethyl phosphate; Homo sapiens [Khersonsky 2005]
- 2-methoxycarbonyl-1-methylvinyl dimethyl phosphate + H2O -> ? (i.e. mevinphos); Brevundimonas diminuta [Goldsmith 2016]
- 2-methylpropyl 2-oxo-4-(trifluoromethyl)-2H-chromen-7-yl methylphosphonate + H2O -> ?; Homo sapiens [Blum 2008]
- 2-oxo-4-(trifluoromethyl)-2H-chromen-7-yl N,N,N',N'-tetramethyldiamidophosphate + H2O -> ?; Homo sapiens [Blum 2008]
- 3,5-dinitrophenyl diethyl phosphate + H2O -> 3,5-dinitrophenol + diethyl phosphate; Homo sapiens [Khersonsky 2005]
- 3-[fluoro(methyl)phosphoryl]oxy-2,2-dimethylbutane + H2O -> Pinacolyl methylphosphonate + fluoride (i.e. soman); Brevundimonas diminuta [Goldsmith 2016]
- 3-chloro-4-methyl-2-oxo-2H-chromen-7-yl 1-methylethyl methylphosphonate + H2O -> ?; Homo sapiens [Blum 2008]
- 3-chloro-4-methyl-2-oxo-2H-chromen-7-yl 2-methylpropyl methylphosphonate + H2O -> ?; Homo sapiens [Blum 2008]
- 3-chloro-4-methyl-2-oxo-2H-chromen-7-yl cyclohexyl methylphosphonate + H2O -> ?; Homo sapiens [Blum 2008]
- 3-chloro-4-methyl-2-oxo-2H-chromen-7-yl diethyl phosphate + H2O -> ?; Homo sapiens [Blum 2008]
- 3-chloro-4-methyl-2-oxo-2H-chromen-7-yl dimethyl phosphate + H2O -> ?; Homo sapiens [Blum 2008]
- 3-chloro-4-methyl-2-oxo-2H-chromen-7-yl ethyl methylphosphonate + H2O -> 3-chloro-7-hydroxy-4-methyl-2H-chromen-2-one + ethyl methylphosphonate; Homo sapiens, Brevundimonas diminuta [Blum 2008, Carletti 2009]
- 3-cyanophenyl diethyl phosphate + H2O -> 3-cyanophenol + diethyl phosphate; Homo sapiens [Khersonsky 2005]
- 3-fluoro-4-nitrophenyl diethyl phosphate + H2O -> 3-fluoro-4-nitrophenol + diethyl phosphate; Homo sapiens [Khersonsky 2005]
- 3-fluorophenyl diethyl phosphate + H2O -> 3-fluorophenol + diethyl phosphate; Homo sapiens [Khersonsky 2005]
- 3-nitrophenyl diethyl phosphate + H2O -> 3-nitrophenol + diethyl phosphate; Homo sapiens [Khersonsky 2005]
- 4-acetoxy acetophenone + H2O -> ?; Homo sapiens [Khersonsky 2005]
- 4-acetylphenyl (2R)-3,3-dimethylbutan-2-yl (R)-methylphosphonate + H2O -> 4-acetylphenol + (2R)-3,3-dimethylbutan-2-yl (R)-methylphosphonate; Homo sapiens [Tsai 2010]
- 4-acetylphenyl (2R)-3,3-dimethylbutan-2-yl (S)-methylphosphonate + H2O -> 4-acetylphenol + (2R)-3,3-dimethylbutan-2-yl (S)-methylphosphonate; Homo sapiens [Tsai 2010]
- 4-acetylphenyl (2S)-3,3-dimethylbutan-2-yl (R)-methylphosphonate + H2O -> 4-acetylphenol + 4-acetylphenol + (2S)-3,3-dimethylbutan-2-yl (R)-methylphosphonate; Homo sapiens [Tsai 2010]
- 4-acetylphenyl (2S)-3,3-dimethylbutan-2-yl (S)-methylphosphonate + H2O -> 4-acetylphenol + (2S)-3,3-dimethylbutan-2-yl (S)-methylphosphonate; Homo sapiens [Tsai 2010]
- 4-acetylphenyl (R)-2-methylpropyl methylphosphonate + H2O -> (R)-2-methylpropyl methylphosphonate + 4-acetylphenol; Brevundimonas diminuta [Bigley 2015]
- 4-acetylphenyl (S)-2-methylpropyl methylphosphonate + H2O -> (S)-2-methylpropyl methylphosphonate + 4-acetylphenol; Brevundimonas diminuta [Bigley 2015]
- 4-acetylphenyl 2-methylpropyl (R)-methylphosphonate + H2O -> 4-acetylphenol + 2-methylpropyl (R)-methylphosphonate; Homo sapiens [Tsai 2010]
- 4-acetylphenyl 2-methylpropyl (S)-methylphosphonate + H2O -> 4-acetylphenol + 2-methylpropyl (S)-methylphosphonate; Homo sapiens [Tsai 2010]
- 4-acetylphenyl cyclohexyl (R)-methylphosphonate + H2O -> 4-acetylphenol + cyclohexyl (R)-methylphosphonate; Homo sapiens [Tsai 2010]
- 4-acetylphenyl cyclohexyl (S)-methylphosphonate + H2O -> 4-acetylphenol + cyclohexyl (S)-methylphosphonate; Homo sapiens [Tsai 2010]
- 4-acetylphenyl cyclohexyl methyl (R)-phosphate + H2O -> cyclohexyl methyl (R)-phosphate + 4-acetylphenol; Sphingobium sp. TCM1 [Bigley 2018]
- 4-acetylphenyl cyclohexyl methyl (S)-phosphate + H2O -> cyclohexyl methyl (S)-phosphate + 4-acetylphenol; Sphingobium sp. TCM1 [Bigley 2018]
- 4-acetylphenyl ethyl (R)-methylphosphonate + H2O -> 4-acetylphenol + ethyl (R)-methylphosphonate; Homo sapiens [Tsai 2010]
- 4-acetylphenyl ethyl (S)-methylphosphonate + H2O -> 4-acetylphenol + ethyl (S)-methylphosphonate; Homo sapiens [Tsai 2010]
- 4-acetylphenyl propan-2-yl (R)-methylphosphonate + H2O -> 4-acetylphenol + propan-2-yl (R)-methylphosphonate; Homo sapiens [Tsai 2010]
- 4-acetylphenyl propan-2-yl (S)-methylphosphonate + H2O -> 4-acetylphenol + propan-2-yl (S)-methylphosphonate; Homo sapiens [Tsai 2010]
- 4-carbamoylphenyl diethyl phosphate + H2O -> dibutyl phosphate + ?; Sphingobium sp. TCM1 [Bigley 2019]
- 4-chlorophenyl diethyl phosphate + H2O -> 4-chlorophenol + diethyl phosphate; Homo sapiens [Khersonsky 2005]
- 4-cyanophenyl diethyl phosphate + H2O -> 4-cyanophenol + diethyl phosphate; Homo sapiens [Khersonsky 2005]
- 4-diethyl phosphate acetophenone + H2O -> 4-hydroxyacetophenone + diethyl phosphate; Homo sapiens [Khersonsky 2005]
- 4-diethyl phosphate benzaldehyde + H2O -> 4-hydroxybenzaldehyde + diethyl phosphate; Homo sapiens [Khersonsky 2005]
- 4-diethyl phosphate methyl benzoate + H2O -> methyl 4-hydroxybenzoate + diethyl phosphate; Homo sapiens [Khersonsky 2005]
- 4-methyl-2-oxo-2H-chromen-7-yl 2-methylpropyl methylphosphonate + H2O -> 2-methylpropyl methylphosphonate + 7-hydroxy-4-methyl-2H-1-benzopyran-2-one; Homo sapiens [Blum 2008]
- 4-methyl-2-oxo-2H-chromen-7-yl N,N,N',N'-tetramethyldiamidophosphate + H2O -> N,N,N',N'-tetramethylphosphorodiamidic acid + 7-hydroxy-4-methyl-2H-1-benzopyran-2-one; Homo sapiens [Blum 2008]
- 4-nitrophenolate + H2O -> ?; Flavobacterium sp., Flavobacterium sp. ATCC 27 551 [Lu 2010]
- 4-nitrophenyl butanoate + H2O -> 4-nitrophenol + butanoate; Sulfolobus acidocaldarius, Sulfolobus acidocaldarius DSM 639 [Porzio 2007]
- 4-nitrophenyl butyrate + H2O -> 4-nitrophenol + butyrate; Latilactobacillus sakei, Latilactobacillus sakei WCP904 [Haque 2018]
- 4-nitrophenyl diethyl phosphate + H2O -> 4-nitrophenol + diethyl phosphate; Homo sapiens [Khersonsky 2005]
- 4-nitrophenyl phenyl methylphosphonate + H2O -> 4-nitrophenol + phenyl hydrogen methylphosphonate; Homo sapiens [Hsu 2008]
- 4-nitrophenyl phenyl methylphosphonate + H2O -> 4-nitrophenol + phenyl hydrogen methylphosphonate (45.2% relative specific activity compared to methyl 1-methylethyl 4-nitrophenyl phosphate); Escherichia coli [Hsu 2008]
- 4-nitrophenyl phenyl methylphosphonate + H2O -> phenyl hydrogen methylphosphonate + 4-nitrophenol (wild-type, 78% of the activity with propyl 4-nitrophenyl methylphosphonate); Escherichia coli [Huang 2006]
- 4-nitrophenyl phosphate + H2O -> 4-nitrophenol + phosphate; Homo sapiens, Pseudomonas putida, Pseudomonas putida JS444, Purpureocillium lilacinum, Purpureocillium lilacinum BP303 [Sinan 2006a, Lei 2005, Liu 2004]
- 4-nitrophenyl propan-2-yl methylphosphonate + H2O -> propan-2-yl hydrogen methylphosphonate + 4-nitrophenol (wild-type, 57% of the activity with propyl 4-nitrophenyl methylphosphonate); Escherichia coli [Huang 2006]
- 4-nitrophenyl propyl methylphosphonate + H2O -> 4-nitrophenol + propyl hydrogen methylphosphonate (58.5% relative specific activity compared to methyl 1-methylethyl 4-nitrophenyl phosphate); Escherichia coli [Hsu 2008]
- 4-nitrophenyl propyl methylphosphonate + H2O -> 4-nitrophenol + propyl hydrogen methylphosphonate (best substrate); Homo sapiens [Hsu 2008]
- 5-(thiobutyryl)butyrolactone + H2O -> ?; Homo sapiens [Khersonsky 2006]
- 7-diethylphospho-6,8-difluor-4-methylumbelliferyl + H2O -> diethylphosphate + 6,8-difluor-4-methylumbelliferol (high level of hydrolysis of the fluorogenic substrate, fluorescence assay method optimization); Homo sapiens [Soukharev 2004]
- 7-diethylphosphoro-3-cyanocoumarin + H2O -> 3-cyanocoumarin + diethyl phosphate; Homo sapiens [Khersonsky 2006]
- 7-O-diethylphosphoryl-3-cyano-7-hydroxycoumarin + H2O -> ?; Homo sapiens [Aharoni 2004]
- 9-(2,4-dimethylphenoxycarbonyl)-10-methylacridinium triflate + H2O -> ? (synthesis method, overview. The assay is based on the PON1-mediated hydrolysis of an acridinium ester, and the hydrolysis is monitored by chemiluminescence decrease after incubation with PON enzyme); Homo sapiens [Abulimite 2015]
- 9-(4-chlorophenoxycarbonyl)-10-methylacridinium triflate + H2O -> ? (synthesis method, overview. The assay is based on the PON1-mediated hydrolysis of an acridinium ester, and the hydrolysis is monitored by chemiluminescence decrease after incubation with PON enzyme); Homo sapiens [Abulimite 2015]
- 9-(4-methylphenoxycarbonyl)-10-methylacridinium triflate + H2O -> ? (synthesis method, overview. The assay is based on the PON1-mediated hydrolysis of an acridinium ester, and the hydrolysis is monitored by chemiluminescence decrease after incubation with PON enzyme); Homo sapiens [Abulimite 2015]
- 9-(4-tert-butylphenoxycarbonyl)-10-methylacridinium triflate + H2O -> ? (synthesis method, overview. The assay is based on the PON1-mediated hydrolysis of an acridinium ester, and the hydrolysis is monitored by chemiluminescence decrease after incubation with PON enzyme); Homo sapiens [Abulimite 2015]
- 9-(phenyloxycarbonyl)-10-methylacridinium triflate + H2O -> ? (synthesis method, overview. The assay is based on the PON1-mediated hydrolysis of an acridinium ester, and the hydrolysis is monitored by chemiluminescence decrease after incubation with PON enzyme); Homo sapiens [Abulimite 2015]
- acephate + H2O -> ?; Flavobacterium sp., Brevundimonas diminuta, Flavobacterium sp. ATCC 27551 [Efremenko 2001, Schofield 2010]
- benzyl acetate + H2O -> ?; Homo sapiens [Khersonsky 2005]
- bis(1-methylethyl) 2-oxo-4-(trifluoromethyl)-2H-chromen-7-yl phosphate + H2O -> dipropan-2-yl phosphate + 7-hydroxy-4-(trifluoromethyl)-2H-1-benzopyran-2-one; Homo sapiens [Blum 2008]
- bis(1-methylethyl) 4-methyl-2-oxo-2H-chromen-7-yl phosphate + H2O -> dipropan-2-yl phosphate + 7-hydroxy-4-methyl-2H-1-benzopyran-2-one; Homo sapiens [Blum 2008]
- butan-2-yl 4-nitrophenyl methylphosphonate + H2O -> butan-2-yl hydrogen methylphosphonate + 4-nitrophenol (wild-type, 50% of the activity with propyl 4-nitrophenyl methylphosphonate); Escherichia coli [Huang 2006]
- chlorpyrifos + H2O -> 3,5,6-trichloro-pyridin-2-ol + diethyl thiophosphate; Rattus norvegicus, Homo sapiens [Pond 1998, Stevens 2008]
- chlorpyrifos + H2O -> 3,5,6-trichloro-pyridin-2-ol + diethyl thiophosphate (a popular pesticide used in agricultural crop protection causes widespread contamination, degradation by evolutionary improved genetic OPH variants, e.g. variants B3561 and B1368, overview); Escherichia coli K-12, Escherichia coli K-12 XL1-Blue [Cho 2004]
- chlorpyrifos + H2O -> 3,5,6-trichloro-pyridin-2-ol + diethyl thiophosphate (the wild-type enzyme shows 1000fold lower activity compared to substrate paraoxon, analysis of activity with chlorpyrifos of genetic variants, 22A11, A1030, A1467, B1368, B2136, and B3561, the wild-type shows extremely low activity while variants B3561 and B1368 show high activity, overview); Escherichia coli K-12, Escherichia coli K-12 XL1-Blue [Cho 2004]
- chlorpyrifos + H2O -> 3,5,6-trichloro-pyridin-2-ol + diethyl thiophosphate (the wild-type enzyme shows lower activity compared to the activity of genetic variant 22A11, overview); Escherichia coli K-12, Escherichia coli K-12 XL1-Blue [Cho 2006]
- chlorpyrifos + H2O -> ?; Homo sapiens, Stenotrophomonas sp. YC-1 [Kanamori-Kataoka 2009, Zuo 2015]
- chlorpyrifos + H2O -> O,O-diethylphosphorothioate + 3,5,6-trichloropyridin-2-ol (low activity, cf. EC 3.1.8.2); Saccharolobus solfataricus [Jacquet 2017]
- chlorpyrifos oxon + H2O -> 3,5,6-trichloro-pyridin-2-ol + diethyl phosphate; Homo sapiens, Mus musculus [Draganov 2005, Cole 2010]
- chlorpyrifos oxon + H2O -> ?; Homo sapiens [La Du 2001]
- chlorpyrifos oxon + H2O -> diethyl phosphate + 3,5,6-trichloropyridin-2-ol (i.e. CPO, a metabolite of chlorpyrifos that is used as a pesticide in agriculture industry); Homo sapiens [Tripathy 2017]
- chlorpyrifos-oxon + H2O -> 3,5,6-trichloro-2-pyridinol + diethyl phosphate; Homo sapiens [Garces 2008, Stoltz 2008, Richter 2009]
- chlorpyrifos-oxon + H2O -> 3,5,6-trichloro-pyridin-2-ol + diethyl phosphate; Ovis aries [Mackness 1988]
- chlorpyrifos-oxon + H2O -> ?; Homo sapiens, Oryctolagus cuniculus [Furlong 1991]
- chlorpyrifosoxon + H2O -> 3,5,6-trichloro-pyridin-2-ol + diethyl phosphate; Homo sapiens [Tripathy 2017]
- chlorpyriphosoxon + H2O -> ?; Homo sapiens [Mackness 1991]
- chlortion + H2O -> ? (chlorthion is O,O-dimethyl O-(3-chloro-4-nitrophenyl) thionophosphate); Homo sapiens [Kanamori-Kataoka 2009]
- CMP-coumarin + H2O -> ?; Sulfolobus acidocaldarius [Bzdrenga 2014]
- coroxon + H2O -> ?; Ovis aries [Mackness 1988]
- coroxon + H2O -> diethyl phosphate + chlorferon (substrate is used for in vitro activity detection); Streptomyces griseus, Streptomyces phaeochromogenes, Nocardia asteroides, Pseudarthrobacter oxydans, Brevundimonas diminuta, Rhodococcus corynebacterioides, Streptomyces phaeochromogenes CCRC 10811, Pseudarthrobacter oxydans ATCC 14358, Pseudarthrobacter oxydans ATCC 14359, Nocardia asteroides ATCC 19296, Rhodococcus corynebacterioides ATCC 14898, Streptomyces griseus ATCC 39116 [Santillan 2016a, Santillan 2016b]
- coumaphos + H2O -> 3-chloro-4-methylumbelliferone + diethyl thiophosphate; Escherichia coli K-12, Purpureocillium lilacinum [Cho 2004, Liu 2004, Cho 2006]
- coumaphos + H2O -> ?; Flavobacterium sp., Escherichia coli [Dave 1993, Efremenko 2001, Cho 2006]
- coumaphos + H2O -> O,O-diethylphosphorothioate + 3-chloro-7-hydroxy-4-methyl-2H-chromen-2-one (cf. EC 3.1.8.2); Saccharolobus solfataricus [Jacquet 2017]
- CVX + H2O -> ? (i.e. diethylamino-ethyl-O-butyl methylphosphonothioate); Homo sapiens, Brevundimonas diminuta [Trovaslet-Leroy 2011]
- cyclohexyl 2-oxo-4-(trifluoromethyl)-2H-chromen-7-yl methylphosphonate + H2O -> cyclohexyl methylphosphonate + 7-hydroxy-4-(trifluoromethyl)-2H-1-benzopyran-2-one; Homo sapiens [Blum 2008]
- cyclohexyl 4-methyl-2-oxo-2H-chromen-7-yl methylphosphonate + H2O -> cyclohexyl methylphosphonate + 7-hydroxy-4-methyl-2H-1-benzopyran-2-one; Homo sapiens [Blum 2008]
- cyclohexyl ethyl 4-nitrophenyl (R)-phosphate + H2O -> cyclohexyl ethyl (R)-phosphate + 4-nitrophenol; Sphingobium sp. TCM1 [Bigley 2018]
- cyclohexyl ethyl 4-nitrophenyl (S)-phosphate + H2O -> cyclohexyl ethyl (S)-phosphate + 4-nitrophenol; Sphingobium sp. TCM1 [Bigley 2018]
- cyclohexyl methyl 4-nitrophenyl (R)-phosphate + H2O -> cyclohexyl methyl (R)-phosphate + 4-nitrophenol; Sphingobium sp. TCM1 [Bigley 2018]
- cyclohexyl methyl 4-nitrophenyl (S)-phosphate + H2O -> cyclohexyl methyl (S)-phosphate + 4-nitrophenol; Sphingobium sp. TCM1 [Bigley 2018]
- cyclohexyl methyl phenyl (R)-phosphate + H2O -> cyclohexyl methyl (R)-phosphate + phenol; Sphingobium sp. TCM1 [Bigley 2018]
- cyclohexyl methyl phenyl (S)-phosphate + H2O -> cyclohexyl methyl (S)-phosphate + phenol; Sphingobium sp. TCM1 [Bigley 2018]
- cyclohexylmethylphosphonofluoridate + H2O -> ? (i.e. cyclosarin); Saccharolobus solfataricus [Del Giudice 2016]
- cyclohexylmethylphosphonofluoridate + H2O -> ? (i.e. cyclosarin, activity of 3.1.8.2); Brevundimonas diminuta [Ashani 2016]
- cyclohexylmethylphosphonofluoridate + H2O -> cyclohexyl methylphosphonate + fluoride (i.e. cyclosarin); Brevundimonas diminuta [Goldsmith 2016]
- cyclosarin + H2O -> ?; Homo sapiens [Briseno-Roa 2006, Blum 2008, Tsai 2010]
- cyclosarin + H2O -> methyl-phosphonic acid monofluoride + cyclohexanol; Brevundimonas diminuta, Homo sapiens [Briseno-Roa 2006, Otto 2010]

References:
[Mackness 1988] Mackness, M.I.; Walker, C.H. Multiple forms of sheep serum A-esterase activity associated with the high-density lipoprotein (1988), Biochem. J., 250, 539-545.
[Pond 1998] Pond, A.L.; Chambers, H.W.; Coyne, C.P.; Chamers, J.E. Purification of two rat hepatic proteins with A-esterase activity toward chlorpyrifos-oxon and paraoxon (1998), J. Pharmacol. Exp. Ther., 286, 1404-1411.
[Furlong 1991] Furlong, C.E.; Richter, R.J.; Chapline, C.; Crabb, J.W. Purification of rabbit and human serum paraoxonase (1991), Biochemistry, 30, 10133-10140.
[Dave 1993] Dave, K.I.; Miller, C.E.; Wild, J.R. Characterization of organophosphorus hydrolases and the genetic manipulation of the phosphotriesterase from Pseudomonas diminuta (1993), Chem. Biol. Interact., 87, 55-68.
[Mackness 1991] Mackness, M.I.; Arrol, S.; Durrington, P.N. Substrate specificity of human serum paraoxonase (1991), Biochem. Soc. Trans., 19, 304S.
[Dumas 1990] Dumas, D.P.; Durst, H.D.; Landis, W.G.; Raushel, F.M.; Wild, J.R. Inactivation of organophosphorus nerve agents by the phosphotriesterase from Pseudomonas diminuta (1990), Arch. Biochem. Biophys., 277, 155-159.
[Efremenko 2001] Efremenko, E.N.; Sergeeva, V.S. Organophosphate hydrolase - an enzyme catalyzing degradation of phosphorus-containing toxins and pesticides (2001), Russ. Chem. Bull. (Translation of Izvestiya Akademii Nauk, Seriya Khimicheskaya), 50, 1826-1832.
[La Du 2001] La Du, B.N.; Billecke, S.; Hsu, C.; Haley, R.W.; Broomfield, C.A. Serum paraoxonase (PON1) isozymes: the quantitative analysis of isozymes affecting individual sensitivity to environmental chemicals (2001), Drug Metab. Dispos., 29, 566-569.
[Ahmed 2002] Ahmed, Z.; Ravandi, A.; Maguire, G.F.; Emili, A.; Draganov, D.; La Du, B.N.; Kuksis, A.; Connelly, P.W. Multiple substrates for paraoxonase-1 during oxidation of phosphatidylcholine by peroxynitrite (2002), Biochem. Biophys. Res. Commun., 290, 391-396.
[Soukharev 2004] Soukharev, S.; Hammond, D.J. A fluorogenic substrate for detection of organophosphatase activity (2004), Anal. Biochem., 327, 140-148.
[Cho 2004] Cho, C.M.; Mulchandani, A.; Chen, W. Altering the substrate specificity of organophosphorus hydrolase for enhanced hydrolysis of chlorpyrifos (2004), Appl. Environ. Microbiol., 70, 4681-4685.
[Khersonsky 2005] Khersonsky, O.; Tawfik, D.S. Structure-reactivity studies of serum paraoxonase PON1 suggest that its native activity is lactonase (2005), Biochemistry, 44, 6371-6382.
[Sinan 2006a] Sinan, S.; Kockar, F.; Gencer, N.; Yildirim, H.; Arslan, O. Amphenicol and macrolide derived antibiotics inhibit paraoxonase enzyme activity in human serum and human hepatoma cells (HepG2) in vitro (2006), Biochemistry (Moscow), 71, 46-50.
[Lei 2005] Lei, Y.; Mulchandani, A.; Chen, W. Improved degradation of organophosphorus nerve agents and p-nitrophenol by Pseudomonas putida JS444 with surface-expressed organophosphorus hydrolase (2005), Biotechnol. Prog., 21, 678-681.
[Liu 2004] Liu, Y.H.; Liu, Y.; Chen, Z.S.; Lian, J.; Huang, X.; Chung, Y.C. Purification and characterization of a novel organophosphorus pesticide hydrolase from Penicillium lilacinum BP303 (2004), Enzyme Microb. Technol., 34, 297-303.
[Khersonsky 2006] Khersonsky, O.; Tawfik, D.S. The histidine 115-histidine 134 dyad mediates the lactonase activity of mammalian serum paraoxonases (2006), J. Biol. Chem., 281, 7649-7656.
[Draganov 2005] Draganov, D.I.; Teiber, J.F.; Speelman, A.; Osawa, Y.; Sunahara, R.; La Du, B.N. Human paraoxonases (PON1, PON2, and PON3) are lactonases with overlapping and distinct substrate specificities (2005), J. Lipid Res., 46, 1239-1247.
[Briseno-Roa 2006] Briseno-Roa, L.; Hill, J.; Notman, S.; Sellers, D.; Smith, A.P.; Timperley, C.M.; Wetherell, J.; Williams, N.H.; Williams, G.R.; Fersht, A.R.; Griffiths, A.D. Analogues with fluorescent leaving groups for screening and selection of enzymes that efficiently hydrolyze organophosphorus nerve agents (2006), J. Med. Chem., 49, 246-255.
[Harel 2004] Harel, M.; Aharoni, A.; Gaidukov, L.; Brumshtein, B.; Khersonsky, O.; Meged, R.; Dvir, H.; Ravelli, R.B.G.; McCarthy, A.; Toker, L.; Silman, I.; Sussman, J.L.; Tawfik, D.S. Structure and evolution of the serum paraoxonase family of detoxifying and anti-atherosclerotic enzymes (2004), Nat. Struct. Mol. Biol., 11, 412-419.
[Aharoni 2004] Aharoni, A.; Gaidukov, L.; Yagur, S.; Toker, L.; Silman, I.; Tawfik, D.S. Directed evolution of mammalian paraoxonases PON1 and PON3 for bacterial expression and catalytic specialization (2004), Proc. Natl. Acad. Sci. USA, 101, 482-487.
[Cho 2006] Cho, C.M.H.; Mulchandani, A.; Chen, W. Functional analysis of organophosphorus hydrolase variants with high degradation activity towards organophosphate pesticides (2006), Protein Eng. Des. Sel., 19, 99-105.
[Merone 2005] Merone, L.; Mandrich, L.; Rossi, M.; Manco, G. A thermostable phosphotriesterase from the archaeon Sulfolobus solfataricus: cloning, overexpression and properties (2005), Extremophiles, 9, 297-305.
[Yeung 2007] Yeung, D.T.; Smith, J.R.; Sweeney, R.E.; Lenz, D.E.; Cerasoli, D.M. Direct detection of stereospecific soman hydrolysis by wild-type human serum paraoxonase (2007), FEBS J., 274, 1183-1191.
[Jackson 2008] Jackson, C.J.; Foo, J.L.; Kim, H.K.; Carr, P.D.; Liu, J.W.; Salem, G.; Ollis, D.L. In crystallo capture of a Michaelis complex and product-binding modes of a bacterial phosphotriesterase (2008), J. Mol. Biol., 375, 1189-1196.
[Huang 2006] Huang, L.F.; Su, B.; Jao, S.C.; Liu, K.T.; Li, W.S. Aminopeptidase P mediated detoxification of organophosphonate analogues of sarin: mechanistic and stereochemical study at the phosphorus atom of the substrate (2006), Chembiochem, 7, 506-514.
[Kanamori-Kataoka 2009] Kanamori-Kataoka, M.; Seto, Y. Paraoxonase activity against nerve gases measured by capillary electrophoresis and characterization of human serum paraoxonase (PON1) polymorphism in the coding region (Q192R) (2009), Anal. Biochem., 385, 94-100.
[Blum 2008] Blum, M.M.; Timperley, C.M.; Williams, G.R.; Thiermann, H.; Worek, F. Inhibitory potency against human acetylcholinesterase and enzymatic hydrolysis of fluorogenic nerve agent mimics by human paraoxonase 1 and squid diisopropyl fluorophosphatase (2008), Biochemistry, 47, 5216-5224.
[Garces 2008] Garces, C.; Lopez-Simon, L.; Rubio, R.; Benavente, M.; Cano, B.; Ortega, H.; de Oya, M. High-density lipoprotein cholesterol and paraoxonase 1 (PON1) genetics and serum PON1 activity in prepubertal children in Spain (2008), Clin. Chem. Lab. Med., 46, 809-813.
[Stoltz 2008] Stoltz, D.A.; Ozer, E.A.; Taft, P.J.; Barry, M.; Liu, L.; Kiss, P.J.; Moninger, T.O.; Parsek, M.R.; Zabner, J. Drosophila are protected from Pseudomonas aeruginosa lethality by transgenic expression of paraoxonase-1 (2008), J. Clin. Invest., 118, 3123-3131.
[Elias 2008] Elias, M.; Dupuy, J.; Merone, L.; Mandrich, L.; Porzio, E.; Moniot, S.; Rochu, D.; Lecomte, C.; Rossi, M.; Masson, P.; Manco, G.; Chabriere, E. Structural basis for natural lactonase and promiscuous phosphotriesterase activities (2008), J. Mol. Biol., 379, 1017-1028.
[Stevens 2008] Stevens, R.C.; Suzuki, S.M.; Cole, T.B.; Park, S.S.; Richter, R.J.; Furlong, C.E. Engineered recombinant human paraoxonase 1 (rHuPON1) purified from Escherichia coli protects against organophosphate poisoning (2008), Proc. Natl. Acad. Sci. USA, 105, 12780-12784.
[Richter 2009] Richter, R.J.; Jarvik, G.P.; Furlong, C.E. Paraoxonase 1 (PON1) status and substrate hydrolysis (2009), Toxicol. Appl. Pharmacol., 235, 1-9.
[Hsu 2008] Hsu, Y.T.; Su, C.Y.; Du, H.C.; Jao, S.C.; Li, W.S. Evaluation of organophosphorus chemicals-degrading enzymes: a comparison of Escherichia coli and human cytosolic aminopeptidase P (2008), Chem. Biodivers., 5, 1401-1411.
[Otto 2010] Otto, T.C.; Kasten, S.A.; Kovaleva, E.; Liu, Z.; Buchman, G.; Tolosa, M.; Davis, D.; Smith, J.R.; Balcerzak, R.; Lenz, D.E.; Cerasoli, D.M. Purification and characterization of functional human paraoxonase-1 expressed in Trichoplusia ni larvae (2010), Chem. Biol. Interact., 187, 388-392.
[Carletti 2009] Carletti, E.; Jacquamet, L.; Loiodice, M.; Rochu, D.; Masson, P.; Nachon, F. Update on biochemical properties of recombinant Pseudomonas diminuta phosphotriesterase (2009), J. Enzyme Inhib. Med. Chem., 24, 1045-1055.
[Cole 2010] Cole, T.B.; Jansen, K.; Park, S.; Li, W.F.; Furlong, C.E.; Costa, L.G. The toxicity of mixtures of specific organophosphate compounds is modulated by paraoxonase 1 status (2010), Adv. Exp. Med. Biol., 660, 47-60.
[Tsai 2010] Tsai, P.C.; Bigley, A.; Li, Y.; Ghanem, E.; Cadieux, C.L.; Kasten, S.A.; Reeves, T.E.; Cerasoli, D.M.; Raushel, F.M. Stereoselective hydrolysis of organophosphate nerve agents by the bacterial phosphotriesterase (2010), Biochemistry, 49, 7978-7987.
[Schofield 2010] Schofield, D.A.; Dinovo, A.A. Generation of a mutagenized organophosphorus hydrolase for the biodegradation of the organophosphate pesticides malathion and demeton-S (2010), J. Appl. Microbiol., 109, 548-557.
[Lu 2010] Lu, H.; Wheeldon, I.; Banta, S. Catalytic biomaterials: Engineering organophosphate hydrolase to form self-assembling enzymatic hydrogels (2010), Protein Eng. Des. Sel., 23, 559-566.
[Trovaslet-Leroy 2011] Trovaslet-Leroy, M.; Musilova, L.; Renault, F.; Brazzolotto, X.; Misik, J.; Novotny, L.; Froment, M.T.; Gillon, E.; Loiodice, M.; Verdier, L.; Masson, P.; Rochu, D.; Jun, D.; Nachon, F. Organophosphate hydrolases as catalytic bioscavengers of organophosphorus nerve agents (2011), Toxicol. Lett., 206, 14-23.
[Porzio 2007] Porzio, E.; Merone, L.; Mandrich, L.; Rossi, M.; Manco, G. A new phosphotriesterase from Sulfolobus acidocaldarius and its comparison with the homologue from Sulfolobus solfataricus (2007), Biochimie, 89, 625-636.
[Merone 2010] Merone, L.; Mandrich, L.; Porzio, E.; Rossi, M.; Müller, S.; Reiter, G.; Worek, F.; Manco, G. Improving the promiscuous nerve agent hydrolase activity of a thermostable archaeal lactonase (2010), Bioresour. Technol., 101, 9204-9212.
[Bzdrenga 2014] Bzdrenga, J.; Hiblot, J.; Gotthard, G.; Champion, C.; Elias, M.; Chabriere, E. SacPox from the thermoacidophilic crenarchaeon Sulfolobus acidocaldarius is a proficient lactonase (2014), BMC Res. Notes, 7, 333.
[Abulimite 2015] Abulimite, Z.; Mu, X.; Xiao, S.; Liu, M.; Li, Q.; Chen, G. New chemiluminescent substrates of paraoxonase 1 with improved specificity synthesis and properties (2015), Appl. Biochem. Biotechnol., 176, 301-316 .
[Tripathy 2017] Tripathy, R.K.; Aggarwal, G.; Bajaj, P.; Kathuria, D.; Bharatam, P.V.; Pande, A.H. Towards understanding the catalytic mechanism of human paraoxonase 1 experimental and in silico mutagenesis studies (2017), Appl. Biochem. Biotechnol., 182, 1642-1662 .
[Haque 2018] Haque, M.; Hong, S.; Hwang, C.; Kim, S.; Cho, K. Cloning of an organophosphorus hydrolase (opdD) gene of Lactobacillus sakei WCP904 isolated from chlorpyrifos-impregnated kimchi and hydrolysis activities of its gene product for organophosphorus pesticides (2018), Appl. Biol. Chem., 61, 643-651 .
[Lyagin 2016] Lyagin, I.V.; Andrianova, M.S.; Efremenko, E.N. Extensive hydrolysis of phosphonates as unexpected behaviour of the known His6-organophosphorus hydrolase (2016), Appl. Microbiol. Biotechnol., 100, 5829-5838 .
[Goldsmith 2016] Goldsmith, M.; Eckstein, S.; Ashani, Y.; Greisen, P.; Leader, H.; Sussman, J.L.; Aggarwal, N.; Ovchinnikov, S.; Tawfik, D.S.; Baker, D.; Thiermann, H.; Worek, F. Catalytic efficiencies of directly evolved phosphotriesterase variants with structurally different organophosphorus compounds in vitro (2016), Arch. Toxicol., 90, 2711-2724 .
[Bigley 2015] Bigley, A.N.; Mabanglo, M.F.; Harvey, S.P.; Raushel, F.M. Variants of phosphotriesterase for the enhanced detoxification of the chemical warfare agent VR (2015), Biochemistry, 54, 5502-5512 .
[Bigley 2018] Bigley, A.N.; Narindoshvili, T.; Xiang, D.F.; Raushel, F.M. Multiple reaction products from the hydrolysis of chiral and prochiral organophosphate substrates by the phosphotriesterase from Sphingobium sp. TCM1 (2018), Biochemistry, 57, 1842-1846 .
[Bigley 2019] Bigley, A.N.; Xiang, D.F.; Narindoshvili, T.; Burgert, C.W.; Hengge, A.C.; Raushel, F.M. Transition State Analysis of the Reaction Catalyzed by the Phosphotriesterase from Sphingobium sp. TCM1 (2019), Biochemistry, 58, 1246-1259 .
[Zuo 2015] Zuo, Z.; Gong, T.; Che, Y.; Liu, R.; Xu, P.; Jiang, H.; Qiao, C.; Song, C.; Yang, C. Engineering Pseudomonas putida KT2440 for simultaneous degradation of organophosphates and pyrethroids and its application in bioremediation of soil (2015), Biodegradation, 26, 223-233 .
[Del Giudice 2016] Del Giudice, I.; Coppolecchia, R.; Merone, L.; Porzio, E.; Carusone, T.M.; Mandrich, L.; Worek, F.; Manco, G. An efficient thermostable organophosphate hydrolase and its application in pesticide decontamination (2016), Biotechnol. Bioeng., 113, 724-734 .
[Ashani 2016] Ashani, Y.; Leader, H.; Aggarwal, N.; Silman, I.; Worek, F.; Sussman, J.L.; Goldsmith, M. Invitro evaluation of the catalytic activity of paraoxonases and phosphotriesterases predicts the enzyme circulatory levels required for invivo protection against organophosphate intoxications (2016), Chem. Biol. Interact., 259, 252-256 .
[Santillan 2016a] Santillan, J.Y.; Dettorre, L.A.; Lewkowicz, E.S.; Iribarren, A.M. New and highly active microbial phosphotriesterase sources (2016), FEMS Microbiol. Lett., 363, fnw276.
[Blaha-Nelson 2017] Blaha-Nelson, D.; Krueger, D.M.; Szeler, K.; Ben-David, M.; Kamerlin, S.C. Active site hydrophobicity and the convergent evolution of paraoxonase activity in structurally divergent enzymes the case of serum paraoxonase 1 (2017), J. Am. Chem. Soc., 139, 1155-1167 .
[Zhang 2018a] Zhang, H.; Yang, L.; Ma, Y.Y.; Zhu, C.; Lin, S.; Liao, R.Z. Theoretical studies on catalysis mechanisms of serum paraoxonase 1 and phosphotriesterase diisopropyl fluorophosphatase suggest the alteration of substrate preference from paraoxonase to DFP (2018), Molecules, 23, 1660.
[Jacquet 2017] Jacquet, P.; Hiblot, J.; Daude, D.; Bergonzi, C.; Gotthard, G.; Armstrong, N.; Chabriere, E.; Elias, M. Rational engineering of a native hyperthermostable lactonase into a broad spectrum phosphotriesterase (2017), Sci. Rep., 7, 16745 .
[Santillan 2016b] Santillan, J.Y.; Dettorre, L.A.; Lewkowicz, E.S.; Iribarren, A.M. New and highly active microbial phosphotriesterase sources (2016), FEMS Microbiol. Lett., 363, fnw276 .